SGS1 (SGD:S000004802)
Organism: Saccharomyces cerevisiae S288C
Type: Gene Ontology causal activity model

Annotated activities:
- SGS1 acts in double-strand break repair via homologous recombination [genetic interaction: PMID 19158388]
- SGS1 acts in meiotic DNA double-strand break processing [genetic interaction: PMID 20150422]
- SGS1 acts in telomeric 3' overhang formation [genetic interaction: PMID 19595717]
- SGS1 acts in regulation of reciprocal meiotic recombination [genetic interaction: PMID 18691965]
- SGS1 acts in DNA replication [direct assay: PMID 10366502]
- SGS1 acts in DNA topological change [direct assay: PMID 22885009]
- SGS1 acts in mitotic sister chromatid segregation [mutant phenotype: PMID 7736577]
- SGS1 acts in DNA double-strand break processing [genetic interaction: PMID 18806779]
- SGS1 acts in meiotic chromosome segregation [mutant phenotype: PMID 7736577]
- SGS1 acts in obsolete DNA duplex unwinding [direct assay: PMID 18440969]
- SGS1 acts in mitotic intra-S DNA damage checkpoint signaling [mutant phenotype: PMID 19158388]
- SGS1 acts in telomere maintenance via recombination [mutant phenotype: PMID 17550308]
- SGS1 acts in mitotic G2/M transition checkpoint [genetic interaction: PMID 18805091]
- SGS1 acts in chromosome organization [mutant phenotype: PMID 11138010]
- SGS1 acts in telomere maintenance [genetic interaction: PMID 19595717]
- SGS1 acts in gene conversion at mating-type locus [genetic interaction: PMID 18806779]
- SGS1 acts in negative regulation of meiotic joint molecule formation [genetic interaction: PMID 18691964]
- SGS1 has zinc ion binding [automatically integrated combinatorial: PMID 30358795]
Other statements:
- SGS1 (located in nucleus) [high throughput direct assay: PMID 22842922]
- SGS1 (part of RecQ family helicase-topoisomerase III complex) [direct assay: PMID 15899853]
- SGS1 (part of RecQ family helicase-topoisomerase III complex) [direct assay: PMID 25588990]